A KEGG ortholog group

Pathways:
* Cytoskeleton in muscle cells (map04820)

Diseases:
* Hypertrophic cardiomyopathy (H00292)
* Dilated cardiomyopathy (H00294)

Functional classification:
* KEGG Orthology (KO) > Brite Hierarchies > Protein families: genetic information processing > Transcription factors
* Transcription factors > Eukaryotic type > Helix-turn-helix > Homeo domain LIM

Name of this ortholog: cysteine and glycine-rich protein
KEGG ortholog K09377
Symbol: CSRP

Genes in model organisms:
* Homo sapiens (human): CSRP1, CSRP2, CSRP3
* Mus musculus (house mouse): Csrp1, Csrp2, Csrp3
* Drosophila melanogaster (fruit fly): Mlp84B, Mlp60A
* Caenorhabditis elegans (nematode): mlp-1
* Rattus norvegicus (rat): Csrp3, Csrp1, Csrp2
* Danio rerio (zebrafish): csrp1a, csrp2, csrp3, csrp1b

References:
* Miyasaka KY et al. Csrp1 regulates dynamic cell movements of the mesendoderm and cardiac mesoderm through interactions with Dishevelled and Diversin. Proc Natl Acad Sci U S A 104:11274-9 (2007) doi:10.1073/pnas.0702000104
* Chang DF et al. LIM-only protein, CRP2, switched on smooth muscle gene activity in adult cardiac myocytes. Proc Natl Acad Sci U S A 104:157-62 (2007) doi:10.1073/pnas.0605635103
* Heineke J et al. Attenuation of cardiac remodeling after myocardial infarction by muscle LIM protein-calcineurin signaling at the sarcomeric Z-disc. Proc Natl Acad Sci U S A 102:1655-60 (2005) doi:10.1073/pnas.0405488102
